Genome Comparison of Human and Non-Human Malaria Parasites Reveals Species Subset-Specific Genes Potentially Linked to Human Disease
Genome Comparison of Human and Non-Human Malaria Parasites Reveals Species Subset-Specific Genes Potentially Linked to Human Disease. Christian Frech, et al. PLoS Comput Biol. 2011 Dec;7(12):e1002320. PMC3245289, F2

The diagram illustrates catalytic steps of the thiamine biosynthesis pathway in P. falciparum, with 4-amino-5-hydroxymethyl-2-methylpyrimidine and 5-(2-hydroxyethyl)-4-methylthiazole as start products and thiamine phosphate as the end product. The three enzymes predicted to be absent in rodent malaria parasites catalyze subsequent reactions in this pathway, suggesting that rodent malaria parasites are deficient in de novo synthesis of vitamin B1. Gene identifiers correspond to P. falciparum genes (bold) and their P. vivax and P. knowlesi orthologs (below). PFL1920c has a predicted but severely truncated ortholog in P. yoelii (PY04023). Figure based on pathway shown in the Malaria Parasite Metabolic Pathways (MPMP) database .

Possible Homo sapiens genes, matched automatically to the figure's text: PDXK
